1-hexadecanoyl-2-(10-hydroxyoctadecanoyl)-sn-glycero-3-phospho-L-serine + H2O = 10-hydroxyoctadecanoate + 1-hexadecanoyl-sn-glycero-3-phospho-L-serine + H(+)
Rhea reaction RHEA:59372

Participants:
- 1-hexadecanoyl-2-(10-hydroxyoctadecanoyl)-sn-glycero-3-phospho-L-serine [1-palmitoyl-2-(10-hydroxyoctadecanoyl)-sn-glycero-3-phospho-L-serine(1−)]: CHEBI:143094; formula C40H77NO11P, charge -1; SMILES CCCCCCCCCCCCCCCC(=O)OC[C@H](COP(=O)([O-])OC[C@H]([NH3+])C(=O)[O-])OC(=O)CCCCCCCCC(O)CCCCCCCC
- H2O [water]: CHEBI:15377; formula H2O, charge 0; SMILES O
- 10-hydroxyoctadecanoate: CHEBI:143089; formula C18H35O3, charge -1; SMILES CCCCCCCCC(O)CCCCCCCCC(=O)[O-]
- 1-hexadecanoyl-sn-glycero-3-phospho-L-serine [1-palmitoyl-sn-glycero-3-phosphoserine(1−)]: CHEBI:75020; formula C22H43NO9P, charge -1; SMILES CCCCCCCCCCCCCCCC(=O)OC[C@@H](O)COP(=O)([O-])OC[C@H]([NH3+])C(=O)[O-]
- H(+) [hydron]: CHEBI:15378; formula H, charge 1; SMILES [H+]
Reaction SMILES (left to right): CCCCCCCCCCCCCCCC(=O)OC[C@H](COP(=O)([O-])OC[C@H]([NH3+])C(=O)[O-])OC(=O)CCCCCCCCC(O)CCCCCCCC.[H]O[H]>>CCCCCCCCC(O)CCCCCCCCC(=O)[O-].CCCCCCCCCCCCCCCC(=O)OC[C@@H](O)COP(=O)([O-])OC[C@H]([NH3+])C(=O)[O-].[H+]
Status: approved, chemically balanced.

Enzymes curated in Swiss-Prot (8 proteins, 8 organisms):
- Homo sapiens (Human): ABHD12, Lysophosphatidylserine lipase ABHD12 (Q8N2K0; physiological direction left-to-right; experimental; PMID:30643283)
- Bos taurus (Bovine): ABHD12, Lysophosphatidylserine lipase ABHD12 (Q08DW9; by similarity)
- Danio rerio (Zebrafish) (Brachydanio rerio): abhd12, Lysophosphatidylserine lipase ABHD12 (Q08C93; by similarity)
- Gallus gallus (Chicken): ABHD12, Lysophosphatidylserine lipase ABHD12 (Q5ZIN0; by similarity)
- Macaca fascicularis (Crab-eating macaque) (Cynomolgus monkey): ABHD12, Lysophosphatidylserine lipase ABHD12 (Q4R766; by similarity)
- Mus musculus (Mouse): Abhd12, Lysophosphatidylserine lipase ABHD12 (Q99LR1; by similarity)
- Rattus norvegicus (Rat): Abhd12, Lysophosphatidylserine lipase ABHD12 (Q6AYT7; by similarity)
- Xenopus tropicalis (Western clawed frog) (Silurana tropicalis): abhd12, Lysophosphatidylserine lipase ABHD12 (B4F753; by similarity)

Literature: PMID:30643283
